The 6 TMS (2 TMS x 3) DUF1206 (DUF1206) Family (TC 9.B.140)

Transporter Classification Database family. Class 9: Incompletely Characterized Transport Systems; subclass 9.B: Putative transport proteins.

The functions of DUF1206 family members are unknown, but many members exist in bacteria.